Regulon: AraR regulon
Species: Bacillus licheniformis DSM 13
Database: RegPrecise 3
Biological process: Arabinose utilization
Effector: Arabinose
Regulator family: GntR/Others
Regulator locus tag: BLi02061
Regulog: AraR - Bacillales
Regulator type: Transcription factor
Regulation mode: repressor
Size: 13 genes in 3 operons
Method: comparative genomics reconstruction; positions are relative to the first gene's start codon

Regulated operons:
- araK-araD-araA-araE. Sites: ATATTTATATGAACATATTA at -138 (score 5); ACATATGTACGTACAAAAAA at -106 (score 5.8). Genes: araK (BLi02062): Ribulokinase (EC 2.7.1.16); araD (BLi02063): L-ribulose-5-phosphate 4-epimerase (EC 5.1.3.4); araA (BLi02064): L-arabinose isomerase (EC 5.3.1.4); araE (BLi02065): L-arabinose-proton symporter.
- araA-araB-araD-egsA-araN-araP-araQ-abfA. Sites: GAAGTTGTTCGTACAAATAT at -155 (score 5.2); TTAGTTGTACGTACATATAA at -125 (score 5.7). Genes: araA (BLi03028): L-arabinose isomerase (EC 5.3.1.4); araB (BLi03027): Ribulokinase (EC 2.7.1.16); araD (BLi03026): L-ribulose-5-phosphate 4-epimerase (EC 5.1.3.4); egsA (BLi03025): Glycerol-1-phosphate dehydrogenase [NAD(P)] (EC 1.1.1.261); araN (BLi03024): Alpha-arabinosides ABC transport system, substrate-binding protein; araP (BLi03023): Alpha-arabinosides ABC transport system, permease protein 1; araQ (BLi03022): Alpha-arabinosides ABC transport system, permease protein 2; abfA (BLi03021): Alpha-N-arabinofuranosidase (EC 3.2.1.55).
- araR. Sites: TTTTTTGTACGTACATATGT at -192 (score 5.8); TAATATGTTCATATAAATAT at -160 (score 5). Genes: araR (BLi02061): Transcriptional repressor of arabinoside utilization, GntR family.
